2'-deoxyadenosine
Mus musculus, Comparative Toxicogenomics Database, MeSH C058118

Interactions in context:
- 2'-deoxyadenosine inhibits the reaction [SLC29A1 protein results in increased uptake of Uridine] (PMID 11085929)
- 2'-deoxyadenosine inhibits the reaction [SLC29A2 protein results in increased uptake of Uridine] (PMID 11085929)
